EC 3.4.21.4: trypsin (BRENDA) (part 18 of 19)
Reaction: preferential cleavage: Arg-/-, Lys-/-

Crystal structure (continued):
- sitting drop vapor diffusion method. Crystals of porcine trypsin are prepared with either a vacant S1-subsite or with the S1-subsite occupied by one of three alcohols, slected for their properties as substrate analogues: guanidine-3-propanol, 4-aminobutanol and p-hydroxymethylbenzamidine; Sus scrofa [Transue 2004]
- sitting-drop vapour diffusion method, crystals of beta-trypsin-bdellastasin complex. Deamination, isomerization and racemization of Asn115 is the key step in crystallization; Sus scrofa [Rester 2000]
- sitting-drop vapour-diffusion method, X-ray studies of trypsin with its own autolysis products and in presence of the added amino acids arginine, lysine and glutamate; Fusarium oxysporum [Rypniewski 2001]
- structure of the enzyme-benzamidine complex determined at 1.8 A resolution; Oncorhynchus keta [Toyota 2002]
- structure of unmodified, unliganded trypsin crystallized at physiological pH, to 0.81 A resolution. Comparisons of the catalytic triad confirm the conserved position of the catalytic residues in an unoccupied active site, and demonstrate great mobility of the catalytic serine. The two conformations of the catalytic serine show some conformational fluidity in the active site of unliganded trypsin. The hydrogen-bonding network between the residues of the catalytic triad and neighbouring bonding partners is seen in the majority of serine protease structures determined to date, implying that much of this network is maintained in the unliganded state; Saccharopolyspora erythraea [Blankenship 2014]
- vapour diffusion method, crystal structure of the enzyme in complex with 1b, 1cMe, 1d and 1dAc; Fusarium oxysporum [Dullweber 2001]
- vapour-diffusion hanging-drop technique, crystal structures of trypsin in presence of varying concentrations of polydocanol. Polydocanol binds to the protein with its hydrophilic head. There are at least 11 binding sites for polydocanol in trypsin. The hydrophilic binding of polydocanol results in cross-linked pairs of trypsin molecules; Sus scrofa [Deepthi 2001]
- X-ray crystal structure of beta-trypsin and alpha-trypsin; Bos taurus [Prestrelski 1991]
- X-ray crystal structure of trypsin R96H at pH 8.0 in the presence of CuCl2; Rattus norvegicus [McGrath 1993]

Cloning:
- a cDNA clone encoding trypsin is isolated from the pyloric ceca of cold-adapted fish, DNA and amino acid sequence determination and analysis, sequence comparisons with the Bos taurus enzyme, differences in Y151del and G152P of the autolysis loop; Pleurogrammus azonus [Kanno 2011a]
- a cDNA clone encoding trypsin is isolated from the pyloric ceca of cold-adapted fish, DNA and amino acid sequence determination and analysis, sequence comparisons, e.g. with the Bos taurus enzyme; Gadus chalcogrammus, Boreogadus saida [Kanno 2011b]
- anionic and cationic variants of the enzyme; Salmo salar [Male 1995]
- commercial-level production of trypsin in transgenic maize, functionally equivalent to native bovine pancreatic trypsin; Bos taurus [Woodard 2003]
- expressed in Escherichia coli; Homo sapiens, Saccharopolyspora erythraea [Wang 2006, Kiser 2009]
- expressed in Escherichia coli BL21 (DE3) cells; Bos taurus [Jiang 2008]
- expressed in Escherichia coli strain BL21(DE3); Zabrotes subfasciatus [Magalhaes 2007]
- expressed in Escherichia coli strain BL21(DE3)pLysS; Homo sapiens [Gombos 2008]
- expressed in Escherichia coli Top10 cells; Gadus morhua [Palsdottir 2007]
- expression in Bacillus subtilis in a soluble active form; Streptomyces griseus [Page 2003]
- inactive trypsinogen-4 is expressed in Escherichia coli BL21(DE3) cells; Homo sapiens [Koistinen 2009]
- phylogenetic tree; Oncorhynchus masou [Kanno 2009]
- recombinant enzyme expression from expression vector pTONA5a, which includes a promoter from Streptomyces metalloendopeptidase, in Streptomyces lividans strain 1326; Streptomyces griseus, Streptomyces omiyaensis [Uesugi 2011]
- recombinant rat trypsinogen II is produced as an alpha-factor fusion protein in a Saccharomyces cerevisiae expression system from the pYT plasmid; Rattus norvegicus [Wang 1997]
- trypsin 1 expression analysis; Lutzomyia longipalpis [SantAnna 2009]
- trypsin I DNA and amino acid sequence determination and analysis; Gadus morhua [Stefansson 2010]
- wild-type enzyme,variant X99rT containing the 99-loop (Glu97,Tyr99) of factor Xa, and variant X(99/175/190)rT containing the 99-loop the 175-loop (Ser172,Ser173, Phe174, Ile175) and Ala190 of factor Xa, expression in yeast; Rattus norvegicus [Reyda 2003]

Purification:
- 2 isoenzymes; Astacus leptodactylus [Kleine 1972]
- 3 enzyme form: anionic trypsin, cationic trypsin 1, cationic trypsin 2; Gallus gallus [Guyonnet 1999]
- acetone precipitation and anhydrotrypsin-Sepharose column chromatography; Bos taurus [Bania 2008]
- ammonium sulfate fractionation, acetone precipitation, benzamidine-Sepharose 6B affinity column chromatography, Sephadex G-75 gel filtration, and DEAE-Sepharose column chromatography; Oncorhynchus keta [Toyota 2007]
- ammonium sulfate fractionation, SBTI-Sepharose 4B column chromatography, and Sephadex G-75 gel filtration; Sarda sarda [Klomklao 2007]
- benzamidine-Sepharose 6B column chromatography; Sesamia nonagrioides [Diaz-Mendoza 2007]
- benzamidine-Sepharose column chromatography; Musca domestica, Diatraea saccharalis [Lopes 2006]
- DEAE Sepharose FF column chromatography and Sephacryl S100 gel filtration; Euphausia pacifica [Wu 2008]
- double-mutant trypsinogen D189S/DELTA223; Rattus norvegicus [Pal 2004]
- enzyme form A and B; Sus scrofa [Jeohn 1995]
- further purification of the commercial preparation by gel filtration; Bos taurus [Wahlgren 2011]
- gamma-trypsin; Bos taurus [Foucault 1974]
- HzTrypsin-S and HzTrypsin-C; Helicoverpa zea [Volpicella 2003]
- isoforms A, B, C; Penaeus vannamei [Sainz 2004]
- isolation of a bovine trypsin isoform from commercial sample; Bos taurus [Lacerda 2014]
- liquid-liquid extraction with polyethyleneglycol/sodium citrate aqueous two-phase systems, aqueous two-phase systems formed by PEG3350 and NaCit pH 5.2 show the best separation capability, the addition of NaCl up to a final concentration of 7% (w/w) and the decrease of top/bottom volume ratio to 0.1 leads to the recovery of 60% of pancreatic trypsin in a concentrated form in the top phase with a 3fold purification; Bos taurus [Tubio 2009]
- NAP-10 Sephadex G25 gel filtration and UNO Q6 column chromatography; Cancer pagurus [Hehemann 2008]
- native enzyme 13.9fold to homogeneity by acetone precipitation, gel filtration, and anion exchange chromatography; Balistes capriscus [Jellouli 2009]
- native enzyme 161.85fold by ammonium sulfate, ionic exchange chromatography, ultrafiltratrion, and benzamidine affinity chromatography; Epinephelus coioides [Liu 2011]
- native enzyme 20fold from pyloric ceca by by ammonium sulfate precipitation, soybean trypsin inhibitor affinity and anion exchange chromatography to homogeneity; Lutjanus vitta [Khantaphant 2010]
- native enzyme 24fold from pyloric ceca by gel filtration and diethylaminoethyl cellulose chromatography; Oncorhynchus masou [Kanno 2009]
- native enzyme 26.7fold by ammonium sulfate fractionation, and two different alternating steps of gel filtration and anion-exchange chromatography; Sepia officinalis [Balti 2009]
- native enzyme 28fold from pyloric ceca to homogeneity by gel filtration; Eleginus gracilis [Fuchise 2009]
- native enzyme 33fold from pyloric ceca to homogeneity by gel filtration; Gadus macrocephalus [Fuchise 2009]
- native enzyme 65fold from intestine by ammonium sulfate fractionation, gel filtration, and anion exchange chromatography; Mustelus mustelus [Bougatef 2010]
- native enzyme 8.5fold from viscera by ammonium sulfate fractionation, gel filtration, and anion exchange chromatography; Boops boops [Barkia 2009]
- native enzyme 89fold from pyloric ceca by ammonium sulfate fractionation, gel filtration, anion exchange chromatography, and again gel filtration; Albatrossia pectoralis [Klomklao 2009]
- native enzyme from the pyloric caecum of tambaqui by heat treatment, ammonium sulfate fractionation, gel filtration, and 4-aminobenzamidine affinity chromatography; Colossoma macropomum [Marcuschi 2010]
- native enzymes partially by aprotinin affinity chromatography, 51.2fold; Sitophilus zeamais [Silva 2010]
- native trypsin A and B, 210.5fold and 118.3fold, respectively, from hepatopancreas to homogeneity by ammonium sulfate fractionation, anion exchange chromatography, and gel filtration; Lateolabrax japonicus [Cai 2011]
- native trypsin I by benzamidine affinity and anion exchange chromatography; Gadus morhua [Stefansson 2010]
- native trypsin isozymes A, B and C 5.95fold, 9.26fold, and 15.93fold, respectively, from viscera by ammonium sulfate fractionation, gel filtration, and anion exchange chromatography; Sardinella aurita [Ben Khaled 2011]
- Ni-NTA Sepharose column chromatography and Resource S column chromatography; Homo sapiens [Koistinen 2009]
- Ni2+-TED-resin affinity column chromatography and soybean trypsin inhibitor affinity column chromatography; Saccharopolyspora erythraea [Kiser 2009]
- nickel-agarose affinity resin column chromatography and Superdex 200 gel filtration; Bos taurus [Jiang 2008]
- nickel-nitrilotriacetic acid affinity chromatography; Zabrotes subfasciatus [Magalhaes 2007]
- ProBond metal-chelating column chromatography and Mono Q column chromatoggraphy; Gadus morhua [Palsdottir 2007]
- Q Sepharose Fast Flow column chromatography and Phenyl Sepharose Fast Flow column chromatography; Homo sapiens [Gombos 2008]
- recombinant enzyme from Streptomyces lividans strain 1326 culture supernatant by cation exchange chromatography and dialysis; Streptomyces griseus [Uesugi 2011]
- recombinant enzyme from Streptomyces lividans strain 1326 culture supernatant by cation exchange chromatography and diialysis; Streptomyces omiyaensis [Uesugi 2011]
- recombinant enzyme, using trypsin-specific benzamidine affinity column; Gadus morhua [Jonsdottir 2004]
- separation of serine proteases from a mixture by sunflower trypsin inhibitor-1 affinity chromatography; Bos taurus [Pereira 2009]
- Sephacryl S-200 gel filtration and Sephadex G-50 gel filtration; Gadus chalcogrammus [Kishimura 2007]
- Sephacryl S-200 gel filtration, Sephadex G-50 gel filtration and DEAE-cellulose column chromatography; Thunnus albacares [Klomklao 2006b]
- SP-Sepharose column chromatography; Homo sapiens, Rattus norvegicus [Knecht 2007]
- SP-Sepharose Fast Flow column chromatography and Arg-Sepharose 4B Fast Flow column chromatography; Streptomyces griseus [Stosova 2008]
- trypsin 1; Homo sapiens [Gaboriaud 1996]
- two isoforms: aT-I and aT-II; Engraulis japonicus [Ahsan 2001]

Renaturation:
- denatured trypsinogen is rapidly diluted with re-folding buffer (0.7 M guanidine-HCl, 0.1 M Tris-HCl, pH 8.0, containing 10 mM benzamidine, 2 mM L-cysteine, and 1 mM L-cystine); Homo sapiens [Koistinen 2009]
- reversible denaturation at pH 12.0 and at pH 2.0; Streptomyces griseus [Olafson 1975]
- the denatured trypsin is diluted with 1 M diethanolamine or other solutions to a final concentration of 100 nM at pH 8.2, in the case of fully reduced trypsin, the refolding solution also contains 3 mM glutathione and 1 mM oxidized glutathione, the addition of 1.5 M urea resulted in even less recovered activity despite counteracting the formation of precipitates, refolding from fully reduced trypsin is achieved with a substantial approximate 86% recovery of protein yield; Bos taurus [Ohshima 2008]

Application:
- analysis (application of biotinylated trypsin as a sensitive versatile probe for the detection and characterization of an ovine chondrocyte serine proteinase inhibitor using Western blotting); Bos taurus [Rodgers 1996]
- analysis (comparison of five crystals of bovine trypsin obtained under analogous conditions. The Calpha and backbone atoms of the structures superpose very well. The occupancy of ligands in regions of low thermal motion is reproducible, whereas solvent molecules containing heavier atoms (such as sulfur) or those located on the surface can differ significantly. The coordination lengths of the calcium ion are conserved. A large proportion of the multiple conformations refine to similar occupancies and the residues adopt similar orientations. The protonation states of histidine residues and carboxylate moieties is consistent for all of the models. However, several features of residues or ligands located in flexible parts of the macromolecule may vary significantly, such as side-chain orientations and the occupancies of certain fragments); Bos taurus [Liebschner 2013]
- analysis (detection of enzyme hydrolytic activity by use of 6-aminoquinolyl-N-hydroxysuccinimidyl carbamate coupled to a chymotryptic petide obtained from hemoglobin on silica gel plate. Detection of 45 fmol of enzyme at 25°C within 1 min); Lycoris radiata [Uchikoba 2004]
- analysis (experimental system for the structural and physico-chemical analysis of factor Xa inhibitors in trypsin variants with factor Xa phenotype: E97N/Y99L, S190A, E97N/Y99L/S190A); Bos taurus [Rauh 2002]
- analysis (the double mutant trypsinogen D189S/DELTA223 lacks trypsin-like activity but aquires a rather unique selectivity, it preferentially hydrolyses peptide bonds C-terminal to tyrosyl residues. This narrow specificity should be useful in peptide-analytical applications such as sequence-specific fragmentation of large proteins prior to sequencing); Rattus norvegicus [Pal 2004]
- biotechnology (enzyme molecules are associated with the outer protein layer of rotavirus virions propagated in cell culture medium containing the enzyme. Enzyme is present only in triple-layer particles, not in double-layer particles. Enzyme associated with virions is inactive, activity is recovered only when the outer capsid is solubilized. Incorporation of trypsin into rotavirus particles may enhance its infectivity); Sus scrofa [Benureau 2005]
- biotechnology (recombinant Streptomyces erythraeus trypsin is fundamental to the use for proteomics applications); Saccharopolyspora erythraea [Kiser 2009]
- food industry (the enzyme can be used as a possible biotechnological tool in the fish processing and food industries); Boops boops [Barkia 2009]
- medicine (commercial-level production of trypsin in transgenic maize, the availability of this reagent should allow for the replacement of animal-derived trypsin in the processing of pharmaceutical proteins); Bos taurus [Woodard 2003]
- medicine (dental plaque is a causative factor for oral disease and a potential reservoir for respiratory infection in the elderly. Therefore, there is a critical need for the development of effective methods to remove oral biofilm. Proteases reduce oral biofilm in vivo in elderly subjects. Tablets containing actinidin remove tongue coating in elderly subjects. Oral Actinomyces biofilm is significantly reduced by the proteases papain, actinidin and trypsin. Papain and trypsin effectively digest the major fimbrial proteins, FimP and FimA, from Actinomyces. Actinidin, papain and trypsin reduce multispecies biofilm that is reconstructed in vitro. Papain and trypsin inhibit formation of multispecies biofilm in vitro); Sus scrofa [Mugita 2017]
- medicine (role of trypsin as inducer of inflammation in skin via secretion of inflammatory mediators. King crab trypsin enhances the secretion ofIL-8, MMP-2 and MMP-9 by human skin keratinocytes. Exposure to proteases from the seafood may lead to inflammatory reactions in skin); Paralithodes camtschaticus [Bhagwat 2014]
- medicine (role of trypsin as inducer of inflammation in skin via secretion of inflammatory mediators. Salmon trypsin enhances the secretion of IL-8 and MMP-2 by human skin keratinocytes. Exposure to proteases from the seafood may lead to inflammatory reactions in skin); Salmo salar [Bhagwat 2014]
- medicine (trypsin is the chief culprit of severe acute pancreatitis-associated multiple organ dysfunction syndromes, the pancreatic tissue bleeding and necrosis is special pathological change in pancreas autodigestive effect from digestive enzymes such as trypsin in severe acute pancreatitis, the activated trypsin destroys the pancreas itself causing pancreatic tissue bleeding and necrosis, trypsin also destroys the vascular endothelial barrier leading to highly increased vascular permeability); Rattus norvegicus [Sha 2009]
- medicine (use of enzyme and its regulators as markers of prognosis and disease activity in rheumatoid arthritis); Homo sapiens [Stenman 2005]
- synthesis (attachment of O-carboxymethyl-poly-beta-cyclodextrin with molecular weight of 13000 Da to surface of enzyme. resulting neoglycoenzyme retains high proteolytic and esterolytic activity, optimum temperature is increased by 10°C, enzyme is more resistant to thermal inactivation and to denaturation by sodiumdodecyl sulfate); Bos taurus [Villalonga 2005]
- synthesis (covalent immobilization of enzyme onto poly(methyl methacrylate)-co-(ethyl acrylate)-co-(acrylic acid) latex particles. Immobilized enzyme shows higher optimal temperature and pH-value than free form. Immobilized enzyme exhibits higher KM-value than free form and better chemical and thermal stability, it maintains 63% of initial activity after reusing ten times); Sus scrofa [Kang 2005]
- synthesis (immobilisation of enzyme on Fe3O4 nanoparticles. The immobilized enzyme is slightly morestable than the free enzyme at 45°C. 55% of activity of immobilized trypsin remains at 44°C after 2 h and 90% after 120 days storage. 40% of its initial activity remains after eight times of successive reuse); Bos taurus [Atacan 2015]
- synthesis (production of human insulin-threonine-ester, which can be simply converted into human insulin by hydrolysis with subsequent purification steps); Sus scrofa [Ladisch 1992]
- synthesis (production of mono/di-arg insulin); Sus scrofa [Ladisch 1992]
- synthesis (synthesis of benzoyl-Arg leucinamide by stabilized trypsin); Bos taurus [Blanco 1991]

References:
[Kleine 1972] Kleine, R.; Uhlig, H.; Kretschmer, K.; Marquardt, I. Reinigung und einige Eigenschaften des Trypsins vom Flusskrebs (1972), Enzymologia, 42, 155-173.
[Guyonnet 1999] Guyonnet, V.; Tluscik, F.; Long, P.L.; Polanowski, A.; Travis, J. Purification and partial characterization of the pancreatic proteolytic enzymes trypsin, chymotrypsin and elastase from the chicken (1999), J. Chromatogr., 852, 217-225.
[Olafson 1975] Olafson, R.W.; Smilie, L.B. Enzymic and physicochemical properties of Streptomyces griseus trypsin (1975), Biochemistry, 14, 1161-1167.
[Male 1995] Male, R.; Lorens, J.B.; Smalas, A.O.; Torrissen, K.R. Molecular cloning and characterization of anionic and cationic variants of trypsin from Atlantic salmon (1995), Eur. J. Biochem., 232, 677-685.
[Jeohn 1995] Jeohn, G.H.; Serizawa, S.; Iwamatsu, A.; Takahashi, K. Isolation and characterization of gastric trypsin from the microsomal fraction of porcine gastric antral mucosa (1995), J. Biol. Chem., 270, 14748-14755.
[Wang 1997] Wang, E.C.W.; Hung, S.H.; Cahoon, M.; Hedstrom, L. The role of the Cys191-Cys220 disulfide bond in trypsin: new targets for engineering substrate specificity (1997), Protein Eng., 10, 405-411.
[Prestrelski 1991] Prestrelski, S.J.; Byler, D.M.; Liebman, M.N. Comparison of various molecular forms of bovine trypsin: correlation of infrared spectra with X-ray crystal structures (1991), Biochemistry, 30, 133-143.
[McGrath 1993] McGrath, M.E.; Haymore, B.L.; Summers, N.L.; Craik, C.S.; Fletterick, R.J. Structure of an engineered, metal-actuated switch in trypsin (1993), Biochemistry, 32, 1914-1919.
[Gaboriaud 1996] Gaboriaud, C.; Guy-Crotte, O.; Forest, E.; Fontecilla-Camps, J.C. Crystal structure of human trypsin 1: unexpected phosphorylation of Tyr151 (1996), J. Mol. Biol., 259, 995-1010.
[Rodgers 1996] Rodgers, K.J.; Melrose, J.; Ghosh, P. Biotinylated trypsin and its application as a sensitive, versatile probe for the detection and characterisation of an ovine chondrocyte serine proteinase inhibitor using Western blotting (1996), Electrophoresis, 17, 213-218.
[Blanco 1991] Blanco, R.M.; Alvaron, G.; Guisan, J.M. Enzyme reaction engineering: design of peptide synthesis by stabilized trypsin (1991), Enzyme Microb. Technol., 13, 573-583.
[Foucault 1974] Foucault, G.; Seydoux, F.; Yon, J. Comparative kinetic properties of alpha, beta and psi form of trypsin (1974), Eur. J. Biochem., 47, 295-302.
[Rester 2000] Rester, U.; Moser, M.; Huber, R.; Bode, W. L-Isoaspartate 115 of porcine beta-trypsin promotes crystallization of its complex with bdellastasin (2000), Acta Crystallogr. Sect. D, 56, 581-588.
[Deepthi 2001] Deepthi, S.; Johnson, A.; Pattabhi, V. Structures of porcine beta-trypsin-detergent complexes: the stabilization of proteins through hydrophilic binding of polydocanol (2001), Acta Crystallogr. Sect. D, 57, 1506-1512.
[Rypniewski 2001] Rypniewski, W.R.; Ostergaard, P.R.; Norregaard-Madsen, M.; Dauter, M.; Wilson, K.S. Fusarium oxysporum trypsin at atomic resolution at 100 and 283 K: a study of ligand binding (2001), Acta Crystallogr. Sect. D, 57, 8-19.
[Pal 2004] Pal, G.; Patthy, A.; Antal, J.; Graf, L. Mutant rat trypsin selectively cleaves tyrosyl peptide bonds (2004), Anal. Biochem., 326, 190-199.
[Page 2003] Page, M.J.; Wong, S.L.; Hewitt, J.; Strynadka, N.C.; MacGillivray, R.T. Engineering the primary substrate specificity of Streptomyces griseus trypsin (2003), Biochemistry, 42, 9060-9066.
[Transue 2004] Transue, T.R.; Krahn, J.M.; Gabel, S.A.; DeRose, E.F.; London, R.E. X-ray and NMR characterization of covalent complexes of trypsin, borate, and alcohols (2004), Biochemistry, 43, 2829-2839.
[Rauh 2002] Rauh, D.; Reyda, S.; Klebe, G.; Stubbs, M.T. Trypsin mutants for structure-based drug design: expression, refolding and crystallisation (2002), Biol. Chem., 383, 1309-1314.
[Woodard 2003] Woodard, S.L.; Mayor, J.M.; Bailey, M.R.; Barker, D.K.; Love, R.T.; Lane, J.R.; Delaney, D.E.; McComas-Wagner, J.M.; Mallubhotla, H.D.; Hood, E.E.; Dangott, L.J.; Tichy, S.E.; Howard, J.A. Maize (Zea mays)-derived bovine trypsin: characterization of the first large-scale, commercial protein product from transgenic plants (2003), Biotechnol. Appl. Biochem., 38, 123-130.
[Volpicella 2003] Volpicella, M.; Ceci, L.R.; Cordewener, J.; America, T.; Gallerani, R.; Bode, W.; Jongsma, M.A.; Beekwilder, J. Properties of purified gut trypsin from Helicoverpa zea, adapted to proteinase inhibitors (2003), Eur. J. Biochem., 270, 10-19.
[Dullweber 2001] Dullweber, F.; Stubbs, M.T.; Musil, D.; Sturzebecher, J.; Klebe, G. Factorising ligand affinity: a combined thermodynamic and crystallographic study of trypsin and thrombin inhibition (2001), J. Mol. Biol., 313, 593-614.
[Toyota 2002] Toyota, E.; Ng, K.K.; Kuninaga, S.; Sekizaki, H.; Itoh, K.; Tanizawa, K.; James, M.N. Crystal structure and nucleotide sequence of an anionic trypsin from chum salmon (Oncorhynchus keta) in comparison with Atlantic salmon (Salmo salar) and bovine trypsin (2002), J. Mol. Biol., 324, 391-397.
[Reyda 2003] Reyda, S.; Sohn, C.; Klebe, G.; Rall, K.; Ullmann, D.; Jakubke, H.D.; Stubbs, M.T. Reconstructing the binding site of factor Xa in trypsin reveals ligand-induced structural plasticity (2003), J. Mol. Biol., 325, 963-977.
[Ahsan 2001] Ahsan, M.N.; Watabe, S. Kinetic and structural properties of two isoforms of trypsin isolated from the viscera of Japanese anchovy, Engraulis japonicus (2001), J. Protein Chem., 20, 49-58.
[Ladisch 1992] Ladisch, M.R.; Kohlmann, K.L. Recombinant human insulin (1992), Biotechnol. Prog., 8, 469-478.
[Stenman 2005] Stenman, M.; Ainola, M.; Valmu, L.; Bjartell, A.; Ma, G.; Stenman, U.H.; Sorsa, T.; Luukkainen, R.; Konttinen, Y.T. Trypsin-2 degrades human type II collagen and is expressed and activated in mesenchymally transformed rheumatoid arthritis synovitis tissue (2005), Am. J. Pathol., 167, 1119-1124.
[Uchikoba 2004] Uchikoba, T.; Fukumoto, S.; Itakura, T.; Okubo, M.; Tomokiyo, K.; Arima, K.; Yonezawa, H. Detection of hydrolytic activity of trypsin with a fluorescence-chymotryptic peptide on a TLC plate (2004), Biosci. Biotechnol. Biochem., 68, 222-225.
[Villalonga 2005] Villalonga, M.L.; Reyes, G.; Fragoso, A.; Cao, R.; Fernandez, L.; Villalonga, R. Chemical glycosidation of trypsin with O-carboxymethyl-poly-beta-cyclodextrin: catalytic and stability properties (2005), Biotechnol. Appl. Biochem., 41, 217-223.
[Sainz 2004] Sainz, J.C.; Garcia-Carreno, F.L.; Hernandez-Cortes, P. Penaeus vannamei isotrypsins: purification and characterization (2004), Comp. Biochem. Physiol. B, 138B, 155-162.
[Benureau 2005] Benureau, Y.; Huet, J.C.; Charpilienne, A.; Poncet, D.; Cohen, J. Trypsin is associated with the rotavirus capsid and is activated by solubilization of outer capsid proteins (2005), J. Gen. Virol., 86, 3143-3151.
[Kang 2005] Kang, K.; Kan, C.; Yeung, A.; Liu, D. The properties of covalently immobilized trypsin on soap-free P(MMA-EA-AA) latex particles (2005), Macromol. Biosci., 5, 344-351.
[Jonsdottir 2004] Jonsdottir, G.; Bjarnason, J.B.; Gudmundsdottir, A. Recombinant cold-adapted trypsin I from Atlantic cod - expression, purification, and identification (2004), Protein Expr. Purif., 33, 110-122.
[Stosova 2008] Stosova, T.; Sebela, M.; Rehulka, P.; Sedo, O.; Havlis, J.; Zdrahal, Z. Evaluation of the possible proteomic application of trypsin from Streptomyces griseus (2008), Anal. Biochem., 376, 94-102.
[Magalhaes 2007] Magalhaes, C.P.; Fragoso, R.R.; Souza, D.S.; Barbosa, A.E.; Silva, C.P.; Finardi-Filho, F.; da Silva, M.C.; Rocha, T.L.; Franco, O.L.; Grossi-de-Sa, M.F. Molecular and structural characterization of a trypsin highly expressed in larval stage of Zabrotes subfasciatus (2007), Arch. Insect Biochem. Physiol., 66, 169-182.
[Gombos 2008] Gombos, L.; Kardos, J.; Patthy, A.; Medveczky, P.; Szilagyi, L.; Malnasi-Csizmadia, A.; Graf, L. Probing conformational plasticity of the activation domain of trypsin: the role of glycine hinges (2008), Biochemistry, 47, 1675-1684.
[Toyota 2007] Toyota, E.; Iyaguchi, D.; Sekizaki, H.; Itoh, K.; Tanizawa, K. Kinetic properties of three isoforms of trypsin isolated from the pyloric caeca of chum salmon (Oncorhynchus keta) (2007), Biol. Pharm. Bull., 30, 1648-1652.
[Wu 2008] Wu, Z.; Jiang, G.; Xiang, P.; Yang, D.; Wang, N. Purification and characterization of trypsin-like enzymes from North Pacific krill (Euphausia pacifica) (2008), Biotechnol. Lett., 30, 67-72.
[Klomklao 2006b] Klomklao, S.; Benjakul, S.; Visessanguan, W.; Kishimura, H.; Simpson, B.K.; Saeki, H. Trypsins from yellowfin tuna (Thunnus albacores) spleen: purification and characterization (2006), Comp. Biochem. Physiol. B Biochem. Mol. Biol., 144, 47-56.
[Kishimura 2007] Kishimura, H.; Klomklao, S.; Benjakul, S.; Chun, B. Characteristics of trypsin from the pyloric ceca of walleye pollock (Theragra chalcogramma) (2007), Food Chem., 106, 194-199.
[Lopes 2006] Lopes, A.R.; Juliano, M.A.; Marana, S.R.; Juliano, L.; Terra, W.R. Substrate specificity of insect trypsins and the role of their subsites in catalysis (2006), Insect Biochem. Mol. Biol., 36, 130-140.
[Klomklao 2007] Klomklao, S.; Benjakul, S.; Visessanguan, W.; Kishimura, H.; Simpson, B.K. 29 kDa trypsin from the pyloric ceca of Atlantic bonito (Sarda sarda): recovery and characterization (2007), J. Agric. Food Chem., 55, 4548-4553.
[Knecht 2007] Knecht, W.; Cottrell, G.S.; Amadesi, S.; Mohlin, J.; Skaregaerde, A.; Gedda, K.; Peterson, A.; Chapman, K.; Hollenberg, M.D.; Vergnolle, N.; Bunnett, N.W. Trypsin IV or mesotrypsin and p23 cleave protease-activated receptors 1 and 2 to induce inflammation and hyperalgesia (2007), J. Biol. Chem., 282, 26089-26100.
[Diaz-Mendoza 2007] Diaz-Mendoza, M.; Farinos, G.P.; Castanera, P.; Hernandez-Crespo, P.; Ortego, F. Proteolytic processing of native Cry1Ab toxin by midgut extracts and purified trypsins from the Mediterranean corn borer Sesamia nonagrioides (2007), J. Insect Physiol., 53, 428-435.
[Wang 2006] Wang, Y.; Luo, W.; Wartmann, T.; Halangk, W.; Sahin-Toth, M.; Reiser, G. Mesotrypsin, a brain trypsin, activates selectively proteinase-activated receptor-1, but not proteinase-activated receptor-2, in rat astrocytes (2006), J. Neurochem., 99, 759-769.
[Palsdottir 2007] Palsdottir, H.M.; Gudmundsdottir, A. Expression and purification of a cold-adapted group III trypsin in Escherichia coli (2007), Protein Expr. Purif., 51, 243-252.
[Jiang 2008] Jiang, C.; Bao, R.; Chen, Y. Expression, purification, crystallization and preliminary X-ray diffraction analysis of Sagittaria sagittifolia arrowhead protease inhibitor API-A in complex with bovine trypsin (2008), Acta Crystallogr. Sect. F, 64, 1060-1062.
[Hehemann 2008] Hehemann, J.H.; Redecke, L.; Murugaiyan, J.; von Bergen, M.; Betzel, C.; Saborowski, R. Autoproteolytic stability of a trypsin from the marine crab Cancer pagurus (2008), Biochem. Biophys. Res. Commun., 370, 566-571.
[Ohshima 2008] Ohshima, Y.; Suzuki, Y.; Nakatani, A.; Nohara, D. Refolding of fully reduced bovine pancreatic trypsin (2008), J. Biosci. Bioeng., 106, 345-349.
[Tubio 2009] Tubio, G.; Pico, G.A.; Nerli, B.B. Extraction of trypsin from bovine pancreas by applying polyethyleneglycol/sodium citrate aqueous two-phase systems (2009), J. Chromatogr. B, 877, 115-120.
[Bania 2008] Bania, J.; Kubiak, A.; Wojtachnio, K.; Polanowski, A. Pancreatic secretory trypsin inhibitor acts as an effective inhibitor of cysteine proteinases gingipains from Porphyromonas gingivalis (2008), J. Periodont. Res., 43, 232-236.
[Kiser 2009] Kiser, J.Z.; Post, M.; Wang, B.; Miyagi, M. Streptomyces erythraeus trypsin for proteomics applications (2009), J. Proteome Res., 8, 1810-1817.
[Sha 2009] Sha, H.; Ma, Q.; Jha, R.K. Trypsin is the culprit of multiple organ injury with severe acute pancreatitis (2009), Med. Hypotheses, 72, 180-182.
[Koistinen 2009] Koistinen, H.; Koistinen, R.; Zhang, W.M.; Valmu, L.; Stenman, U.H. Nexin-1 inhibits the activity of human brain trypsin (2009), Neuroscience, 160, 97-102.
[Marcuschi 2010] Marcuschi, M.; Esposito, T.S.; Machado, M.F.; Hirata, I.Y.; Machado, M.F.; Silva, M.V.; Carvalho, L.B.; Oliveira, V.; Bezerra, R.S. Purification, characterization and substrate specificity of a trypsin from the Amazonian fish tambaqui (Colossoma macropomum) (2010), Biochem. Biophys. Res. Commun., 396, 667-673.
[Silva 2010] Silva, L.B.; Reis, A.P.; Pereira, E.J.; Oliveira, M.G.; Guedes, R.N. Partial purification and characterization of trypsin-like proteinases from insecticide-resistant and -susceptible strains of the maize weevil, Sitophilus zeamais (2010), Comp. Biochem. Physiol. B, 155, 12-19.
[Stefansson 2010] Stefansson, B.; Helgadottir, L.; Olafsdottir, S.; Gudmundsdottir, A.; Bjarnason, J.B. Characterization of cold-adapted Atlantic cod (Gadus morhua) trypsin I--kinetic parameters, autolysis and thermal stability (2010), Comp. Biochem. Physiol. B, 155, 186-194.
[Kanno 2009] Kanno, G.; Yamaguchi, T.; Kishimura, H.; Yamaha, E.; Saeki, H. Purification and characteristics of trypsin from masu salmon (Oncorhynchus masou) cultured in fresh-water (2009), Fish Physiol. Biochem., 36, 637-645.
[Barkia 2009] Barkia, A.; Bougatef, A.; Nasri, R.; Fetoui, E.; Balti, R.; Nasri, M. Trypsin from the viscera of Bogue (Boops boops): isolation and characterisation (2009), Fish Physiol. Biochem., 36, 893-902.
[Balti 2009] Balti, R.; Barkia, A.; Bougatef, A.; Ktari, N.; Nasri, M. A heat-stable trypsin from the hepatopancreas of the cuttlefish (Sepia officinalis): Purification and characterisation (2009), Food Chem., 113, 146-154.
[Fuchise 2009] Fuchise, T.; Kishimura, H.; Sekizaki, H.; Nonami, Y.; Kanno, G.; Klomklao, S.; Benjakul, S.; Chun, B. Purification and characteristics of trypsins from cold-zone fish, Pacific cod (Gadus macrocephalus) and saffron cod (Eleginus gracilis) (2009), Food Chem., 116, 611-616.
[Jellouli 2009] Jellouli, K.; Bougatef, A.; Daassi, D.; Balti, R.; Barkia, A.; Nasri, M. New alkaline trypsin from the intestine of Grey triggerfish (Balistes capriscus) with high activity at low temperature: purification and characterisation (2009), Food Chem., 116, 644-650.
[Khantaphant 2010] Khantaphant, S.; Benjakul, S. Purification and characterization of trypsin from the pyloric caeca of brownstripe red snapper (Lutjanus vitta) (2010), Food Chem., 120, 658-664.
[Klomklao 2009] Klomklao, S.; Kishimura, H.; Benjakul, S. Trypsin from the pyloric ceca of pectoral rattail (Coryphaenoides pectoralis): purification and characterization (2009), J. Agric. Food Chem., 57, 7097-7103.
[Bougatef 2010] Bougatef, A.; Balti, R.; Nasri, R.; Jellouli, K.; Souissi, N.; Nasri, M. Biochemical properties of anionic trypsin acting at high concentration of NaCl purified from the intestine of a carnivorous fish: smooth hound (Mustelus mustelus) (2010), J. Agric. Food Chem., 58, 5763-5769.
[Pereira 2009] Pereira, H.J.; Salgado, M.C.; Oliveira, E.B. Immobilized analogues of sunflower trypsin inhibitor-1 constitute a versatile group of affinity sorbents for selective isolation of serine proteases (2009), J. Chromatogr. B, 877, 2039-2044.
[SantAnna 2009] SantAnna, M.; Diaz-Albiter, H.; Mubaraki, M.; Dillon, R.; Bates, P. Inhibition of trypsin expression in Lutzomyia longipalpis using RNAi enhances the survival of Leishmania (2009), Parasit. Vectors, 2, 62.
[Uesugi 2011] Uesugi, Y.; Usuki, H.; Arima, J.; Iwabuchi, M.; Hatanaka, T. Molecular dissection of Streptomyces trypsin on substrate recognition (2011), Biochim. Biophys. Acta, 1814, 1295-1304.
[Cai 2011] Cai, Q.F.; Jiang, Y.K.; Zhou, L.G.; Sun, L.C.; Liu, G.M.; Osatomi, K.; Cao, M.J. Biochemical characterization of trypsins from the hepatopancreas of Japanese sea bass (Lateolabrax japonicus) (2011), Comp. Biochem. Physiol. B, 159, 183-189.
[Kanno 2011a] Kanno, G.; Kishimura, H.; Ando, S.; Klomklao, S.; Nalinanon, S.; Benjakul, S.; Chun, B.; Saeki, H. Structural properties of trypsin from cold-adapted fish, arabesque greenling (Pleurogrammus azonus) (2011), Eur. Food Res. Technol., 232, 381-388.
[Kanno 2011b] Kanno, G.; Kishimura, H.; Yamamoto, J.; Ando, S.; Shimizu, T.; Benjakul, S.; Klomklao, S.; Nalinanon, S.; Chun, B.; Saeki, H. Cold-adapted structural properties of trypsins from walleye pollock (Theragra chalcogramma) and Arctic cod (Boreogadus saida) (2011), Eur. Food Res. Technol., 233, 963-972.
[Ben Khaled 2011] Ben Khaled, H.; Jellouli, K.; Souissi, N.; Ghorbel, S.; Barkia, A.; Nasri, M. Purification and characterization of three trypsin isoforms from viscera of sardinelle (Sardinella aurita) (2011), Fish Physiol. Biochem., 37, 123-133.
[Liu 2011] Liu, C.H.; Shiu, Y.L.; Hsu, J.L. Purification and characterization of trypsin from the pyloric ceca of orange-spotted grouper, Epinephelus coioides (2011), Fish Physiol. Biochem., 38, 837-848.
[Wahlgren 2011] Wahlgren, W.Y.; Pal, G.; Kardos, J.; Porrogi, P.; Szenthe, B.; Patthy, A.; Graf, L.; Katona, G. The catalytic aspartate is protonated in the Michaelis complex formed between trypsin and an in vitro evolved substrate-like inhibitor: a refined mechanism of serine protease action (2011), J. Biol. Chem., 286, 3587-3596.
[Liebschner 2013] Liebschner, D.; Dauter, M.; Brzuszkiewicz, A.; Dauter, Z. On the reproducibility of protein crystal structures: five atomic resolution structures of trypsin (2013), Acta Crystallogr. Sect. D, 69, 1447-1462.
[Blankenship 2014] Blankenship, E.; Vukoti, K.; Miyagi, M.; Lodowski, D.T. Conformational flexibility in the catalytic triad revealed by the high-resolution crystal structure of Streptomyces erythraeus trypsin in an unliganded state (2014), Acta Crystallogr. Sect. D, 70, 833-840.
[Atacan 2015] Atacan, K.; Oezacar, M. Characterization and immobilization of trypsin on tannic acid modified Fe3O4 nanoparticles (2015), Colloids Surf. B Biointerfaces, 128, 227-236.
[Bhagwat 2014] Bhagwat, S.S.; Larsen, A.K.; Winberg, J.O.; Seternes, O.M.; Bang, B.E. Salmon and king crab trypsin stimulate interleukin-8 and matrix metalloproteinases via protease-activated receptor-2 in the skin keratinocytic HaCaT cell line (2014), Food Chem. Toxicol., 69, 303-311.
[Lacerda 2014] Lacerda, C.D.; Teixeira, A.E.; de Oliveira, J.S.; Silva, S.F.; Vasconcelos, A.V.; Gouveia, D.G.; da Silva, A.R.; Santoro, M.M.; dos Mares-Guia, M.L.; Santos, A.M. Gamma trypsin: purification and physicochemical characterization of a novel bovine trypsin isoform (2014), Int. J. Biol. Macromol., 70, 179-186.
[Mugita 2017] Mugita, N.; Nambu, T.; Takahashi, K.; Wang, P.L.; Komasa, Y. Proteases, actinidin, papain and trypsin reduce oral biofilm on the tongue in elderly subjects and in vitro (2017), Arch. Oral Biol., 82, 233-240 .